# Mboat7, membrane bound O-acyltransferase domain containing 7 (Rattus norvegicus)

Lipid-related gene in the LIPID MAPS Proteome Database (LMP013294). Gene ID 308309. UniProt B5DFK0.

Synonyms: Leng4; RGD1306945;
Alternate names: lysophospholipid acyltransferase 7; leukocyte receptor cluster (LRC) member 4;
Map Location: 1q12
KEGG pathways: Glycerophospholipid metabolism
GO component: integral component of membrane (IEA)
Domains: Membrane bound O-acyl transferase, MBOAT